GM2alpha
KEGG glycan G00130
Also called: (Gal)1 (GalNAc)1 (Glc)1 (Neu5Ac)1 (Cer)1

[Properties]
- Mass: 818.7 (Cer)
- Composition: (Gal)1 (GalNAc)1 (Glc)1 (Neu5Ac)1 (Cer)1

[Pathways]
- Glycosphingolipid biosynthesis - ganglio series (map00604)
- Metabolic pathways (map01100)

[Classification]
- Lipids > SP  Sphingolipids > SP06 Acidic glycosphingolipids > SP0601 Gangliosides

[Cross-references]
- GlyTouCan: G31432OQ
- LIPIDMAPS: LMSP0601EK00
- JCGGDB: JCGG-STR007916
